ZDB-PUB-180728-2 glycine and neuronal stem cells maintenance
GO-CAM causal activity model. Organism: Danio rerio.
Gene products: glra4a

Activities:
1. activity of glra4a [mutant phenotype: PMID 30050902]
   is causally upstream of or within step 2 (negative regulation of neuron apoptotic process) [mutant phenotype: PMID 30050902]

2. negative regulation of neuron apoptotic process
   occurs in: neuronal stem cell [PMID 30050902]
Other statements:
- glra4a
- molecular_function
- negative regulation of neuron apoptotic process
- neuronal stem cell